Treg likely promote tissue repair and regeneration in a tissue-specific manner
Regulatory T-Cells: Potential Regulator of Tissue Repair and Regeneration. Jiatao Li, et al. Front Immunol. 2018;9:585. PMC5890151, F2

Treg likely promote tissue repair and regeneration in a tissue-specific manner. Treg play an important role in the repair and regeneration of skeletal muscle, heart muscle, skin and hair, lung, bone, and central nervous system (CNS). (A) In skeletal muscle, IL-33 participates to Treg recruitment into the site of injury. Treg inhibit M1 macrophage-mediated inflammation, which promote transition to the resolution phase. Treg also directly activate satellite cell proliferation and differentiation through Areg. (B) In the heart, Treg are recruited via CCR5 signaling (e.g., CCL3 and CCL4) allowing inhibition of Th1 cell activity and inhibition of M1 macrophages. (C) In skin and hair, mechanism of Treg recruitment is still unknown, but upon recruitment, Treg inhibit M1 macrophage inflammatory activity and promote wound closure and hair growth via the Jag1-Notch signaling pathway. (D) In the lung, Treg inhibit M1 macrophage inflammatory activity and encourage proliferation and differentiation of damaged alveolar type 2 epithelial cells (AECII) into AECIs. This step can be mediated by Areg or CD103 to E-cadherin ligand-receptor binding. Alternatively, Treg could potentially activate progenitor bronchioalveolar stem cells (BASCs) to differentiate into AECII cells. Concurrently, Treg prevent fibrosis by inhibiting fibrocyte recruitment and proliferation via CXCL12. (E) In the bone, Treg are most likely recruited via CCL22, which act on inhibiting Th1, CD8+, and M1 macrophages to support osteoblast progenitor differentiation. (F) In CNS, Treg are recruited by IL-33 and play a reparative role by encouraging M2 macrophage polarization to facilitate re-myelination and differentiation of oligodendrocytes. Treg may also directly act on oligodendrocytes via CCN3. Dashed lines indicate a hypothetical mechanism. Red arrows indicate induction, while blue arrows indicate inhibition.

Text mining of the figure suggests these Homo sapiens genes: AREG, CCL4, CCL3, IL33, EGFR, CXCL12, CCL22
